Pathway figure: Two networks diagrams generated by ingenuity pathway analysis with the 85 genes
Paper: Changes in DNA methylation in naïve T helper cells regulate the pathophysiological state in minimal-change nephrotic syndrome. Yasuko Kobayashi, et al. BMC Res Notes. 2017;10:480. PMC5603023, Fig. 5
Text mining of the figure suggests these Homo sapiens genes: FOS, GJA8, EOMES, MED12

Caption: Two networks diagrams generated by ingenuity pathway analysis with the 85 genes. The associated network functions of network 1 (a) were cell-mediated immune response, cellular development, and cellular function and maintenance and included 19 of the 85 genes, with a score of 47, and those of network 2 (b) were gene expression, cellular development, and cellular growth and proliferation, and included 15 of the 85 genes, with a score of 31. The networks are based on known protein–protein interactions and functional relationships. The intensity of gene (node) color in the networks indicates the degree of hypermethylation (red) or hypomethylation (gray). Nodes are displayed using various shapes that represent the functional class of gene products
